Pathway: delta-carotene biosynthesis
Organism: Arabidopsis thaliana (Mouse-ear cress)

Class: Carotenoid biosynthesis

Member: Lycopene epsilon cyclase, chloroplastic, gene LUT2 (At5g57030), UniProt Q38932, EC 5.5.1.18
  a carotenoid psi-end derivative = a carotenoid epsilon-end derivative [RHEA:55616] PMID:11226339, PMID:8837512
  Location: Plastid, chloroplast membrane; Multi-pass membrane protein
  Function: Involved in carotenoid biosynthesis. Catalyzes the single epsilon-cyclization reaction which converts lycopene to delta-carotene and neurosporene to alpha-zeacarotene (PubMed:11226339, PubMed:8837512). Required for lutein biosynthesis (PubMed:9789087).
  Evidence for the pathway: curator inference
